One subsystem of Published model iCB925, a genome-scale metabolic model of an organism that the file does not name: 15 reactions and 20 genes.
The model file names no subsystems; reactions are grouped by the subsystem or pathway that their identifiers have in BiGG, VMH, KEGG or MetaCyc, so a group may be only a fragment of its pathway.

1. Aspartate-semialdehyde dehydrogenase, EC 1.2.1.11
   aspsa + nadp + pi <-> 4pasp + h + nadph  (cytoplasm)
   Genes: Cbei_0518 or Cbei_1797

2. Aspartate kinase, EC 2.7.2.4
   asp-L + atp -> 4pasp + adp  (cytoplasm)
   Genes: Cbei_1211 or Cbei_4207

3. Dihydrodipicolinate synthase
   aspsa + pyr -> 23dhdp + 2 h2o + h  (cytoplasm)
   Genes: Cbei_1796 or Cbei_5037 or Cbei_4776 or Cbei_4128

4. Dihydrodipicolinate reductase (NADPH), EC 1.3.1.26
   23dhdp + h + nadph -> nadp + thdp  (cytoplasm)
   Genes: Cbei_1795 or Cbei_2934

5. Tetrahydrodipicolinate succinylase, EC 2.3.1.117
   h2o + succoa + thdp -> coa + sl2a6o  (cytoplasm)
   Genes: Cbei_1791

6. Succinyldiaminopimelate transaminase, EC 2.6.1.17
   akg + sl26da <-> glu-L + sl2a6o  (cytoplasm)
   Genes: Cbei_4520

7. Homoserine dehydrogenase (NADPH), EC 1.1.1.3
   aspsa + h + nadph -> hom-L + nadp  (cytoplasm)
   Genes: Cbei_1551

8. Homoserine kinase, EC 2.7.1.39
   atp + hom-L -> adp + h + phom  (cytoplasm)
   Genes: Cbei_1294

9. Threonine synthase, EC 4.2.3.1
   h2o + phom -> pi + thr-L  (cytoplasm)
   Genes: Cbei_1293

10. Threonine aldolase, EC 4.1.2.48, 4.1.2.5
   thr-L -> acald + gly  (cytoplasm)
   Genes: Cbei_4155

11. L-allo-Threonine Aldolase
   athr-L <-> acald + gly  (cytoplasm)
   Genes: Cbei_4155

12. Succinyl-diaminopimelate desuccinylase, EC 3.5.1.18
   h2o + sl26da -> 26dap-LL + succ  (cytoplasm)
   Genes: Cbei_1967

13. Diaminopimelate epimerase, EC 5.1.1.7
   26dap-LL <-> 26dap-M  (cytoplasm)
   Genes: Cbei_1600

14. Diaminopimelate decarboxylase, EC 4.1.1.20
   26dap-M + h -> co2 + lys-L  (cytoplasm)
   Genes: Cbei_4787

15. Lysine decarboxylase, EC 4.1.1.18
   h + lys-L -> 15dap + co2  (cytoplasm)
   Genes: Cbei_4154

Subsystem: Threonine and Lysine Metabolism